Caption: Biosynthetic pathway of prodigiosin.
Paper: Natural Pigments Production and Their Application in Food, Health and Other Industries. Eleonora Di Salvo, et al. Nutrients. 2023 Apr;15(8). PMC10144550, F9
Pathway figure: Biosynthetic pathway of prodigiosin
